Curated lipid reactions of one Homo sapiens enzyme (SwissLipids):

- isopentenyl diphosphate => dimethylallyl diphosphate [RHEA:23285]

Together, these records describe IDI2 (Isopentenyl-diphosphate delta-isomerase 2, Q9BXS1), Homo sapiens.